Organism: Homo sapiens
Source: PhosphoSitePlus regulatory sites

Modified sites with a known effect (2):
- S158 phosphorylation: KSDGACDsPSSDKEN | function: molecular association, regulation; phosphorylation; enzymatic activity, induced | process: carcinogenesis, induced; cell growth, induced; transcription, induced | protein binding: H2AX (induced) | note: promotes phosphorylation of WSTF at S158 | PMID 19776015; 32518374
- K426 acetylation: GNSKSPKkGLKTPKT | function: molecular association, regulation; phosphorylation; enzymatic activity, induced | process: carcinogenesis, induced; cell growth, induced; transcription, induced | protein binding: H2AX (induced) | note: promotes phosphorylation of WSTF at S158 | PMID 32518374

Protein: BAZ1B (bromodomain adjacent to zinc finger domain 1B)
Protein type: DNA replication; EC 2.7.10.2; KINASE; Kinase, protein; Nuclear receptor co-regulator; Protein kinase, Ser/Thr (non-receptor); Protein kinase, tyrosine (non-receptor)
UniProt: Q9UIG0
